Organism: Mus musculus
Source: CORUM 5.0

Subunits:
- Rag1
- Rag2

Complex: Rag1-Rag2 protein-DNA complex